Biosynthesis of  in Myxococcus sp sp. MCy9171

Organism: Myxococcus sp sp. MCy9171 (NCBI taxon 1929279)
Biosynthetic class: ribosomal, RiPP (RiPP type other; myxopeptin)
Locus: OR544323.1, positions 1-8329. Evidence linking the locus to the compound: Heterologous expression [PMID 37703191, doi:10.1021/acschembio.3c00265]
Annotation: completeness complete, quality low, entry retired (Missing compound name).

References: PMID 37703191, doi:10.1021/acschembio.3c00265